Target: MYRFL
Organism: Homo sapiens
Identifier: Q96LU7
Protein name: Myelin regulatory factor-like protein

Regulation collected from pathway and interaction resources:
- AR (Androgen receptor) regulates transcription of MYRFL [HTRIdb; PMID 20610535]

Intercellular roles and location: intracellular, transmembrane